MNXR191601: aniline dioxygenase

Reaction: NADH + 2 H(+) + 3,4-dichloroaniline + O2 = NH4(+) + 4,5-dichlorobenzene-1,2-diol + NAD(+)
Mass and charge balanced.
Compounds:
- NADH (MNXM10; chebi:57945), C21H27N7O14P2, charge -2, SMILES NC(=O)C1=CN([C@@H]2O[C@H](COP(=O)([O-])OP(=O)([O-])OC[C@H]3O[C@@H](N4C=NC5=C4N=CN=C5N)[C@H](O)[C@@H]3O)[C@@H](O)[C@H]2O)C=CC1
- H(+) (MNXM1; mnx:PROTON), H, charge 1, SMILES [H+]
- 3,4-dichloroaniline (MNXM4317; chebi:16767), C6H5Cl2N, charge 0, SMILES NC1=CC(Cl)=C(Cl)C=C1
- O2 (MNXM735438; chebi:15379), O2, charge 0, SMILES O=O
- NH4(+) (MNXM729302; chebi:28938), H4N, charge 1, SMILES [H][N+]([H])([H])[H]
- 4,5-dichlorobenzene-1,2-diol (MNXM741814; metacycM:CPD-10626), C6H4Cl2O2, charge 0, SMILES OC1=CC(Cl)=C(Cl)C=C1O
- NAD(+) (MNXM8; chebi:57540), C21H26N7O14P2, charge -1, SMILES NC(=O)C1=CC=C[N+]([C@@H]2O[C@H](COP(=O)([O-])OP(=O)([O-])OC[C@H]3O[C@@H](N4C=NC5=C4N=CN=C5N)[C@H](O)[C@@H]3O)[C@@H](O)[C@H]2O)=C1
EC numbers: 1.14.12.M4

The same reaction in each source database:
- MetaCyc RXN-15527 (aniline dioxygenase): 3,4-dichloroaniline + dioxygen + NADH + 2 H+ => 4,5-dichlorobenzene-1,2-diol + ammonium + NAD+
